hsa-miR-142-5p
Homo sapiens, miRTarBase

Content: experimentally tested microRNA to target interactions; genes are those of the organism named

Repressed targets with strong evidence (28):
- ELAVL4 (ELAV like RNA binding protein 4): Luciferase reporter assay, Western blotting, qRT-PCR, Immunofluorescence, Flow cytometry (site UAUAUUCAACCAUGGACUUUAUA); PMID 38632655
- ZEB1 (zinc finger E-box binding homeobox 1): qRT-PCR, Luciferase reporter assay; PMID 23342264
- CLDN1 (claudin 1): Luciferase reporter assay, qRT-PCR (site CAGGUGUUGUAACACAACUUUAUUG, CAGGUGUUGUAACACATAAGATATUG); PMID 27277258
- TP53INP1 (tumor protein p53 inducible nuclear protein 1): Immunohistochemistry, Luciferase reporter assay, Microarray, qRT-PCR, Western blot; PMID 23209550
- ULK1 (unc-51 like autophagy activating kinase 1): PAR-CLIP, HITS-CLIP, luciferasereporterassay, westernblotting, qrt-pcr; PMID 33155080
- SMAD3 (SMAD family member 3): Luciferase reporter assay, qRT-PCR, Western blot (site AUUCAUUAAAUCAACUUUAUC, ACCUUCAAUUGGUACUUUAUU); Luciferase reporter assay, qRT-PCR, Western blot (site GCAUUCAUUAAAUC AACUUUAUC, CCACCUUCAAUUGGUACUUUAUU); PMID 27683030, 26572508
- PIK3CA (phosphatidylinositol-4,5-bisphosphate 3-kinase catalytic subunit alpha): Western blotting, qRT-PCR, in vitro cullelar assays (site UAUUAUUGGAAAACAACUUUAUA); PMID 35194440
- TGFB2 (transforming growth factor beta 2): Western blot; PMID 25586666
- ACTN4 (actinin alpha 4): Luciferase reporter assay, Western blotting, qRT-PCR, Immunofluorescence, Flow cytometry (site AGAGAAUUACUAUUUACUUUAUU); PMID 38632655
- ITGAV (integrin subunit alpha V): Luciferase reporter assay, Western blotting, RNA-seq, qRT-PCR; PMID 32902370
- NFE2L2 (NFE2 like bZIP transcription factor 2): Luciferase reporter assay (site cuauacuuuauaagu); PMID 23236440
- SIRT1 (sirtuin 1): Immunofluorescence, In situ hybridization, Luciferase reporter assay, qRT-PCR, Western blot (site UCAAGAAGUUCAUACUUUAUGAAAUU, UCAAGAAGUUCAUAACCCGGGAAAUU); PMID 23752207
- DNMT1 (DNA methyltransferase 1): Luciferase reporter assay, Western blotting, qRT-PCR (site AAUUGCUGUGUUCUACAAUCC); Luciferase reporter assay, Western blotting, qRT-PCR, Immunoprecipitaion (IP), Immunohistochemistry (IHC), in vitro cullelar assays, Flow cytometry (site AGUGGAAAUUAAGACUUUAUG); PMID 34321149, 37403081
- SRI (sorcin): Luciferase reporter assay; PMID 32999756
- BECN1 (beclin 1): Luciferase reporter assay; PMID 26784440
- TGFBR2 (transforming growth factor beta receptor 2): Luciferase reporter assay, qRT-PCR, Western blot (site UCAAAAAGUGAAGCCACUUUAU, GCCAAUAACAUUUGCACUUUAUU); PMID 26572508
- MCL1 (MCL1 apoptosis regulator, BCL2 family member): Luciferase reporter assay; PMID 32999756
- IL6ST (interleukin 6 cytokine family signal transducer): Luciferase reporter assay, Western blotting, RNA-seq, qRT-PCR; PMID 32902370
- BACH2 (BACH transcriptional regulator 2): Luciferase reporter assay; PMID 28123644
- TMEM87A (transmembrane protein 87A): Luciferase reporter assay, Western blotting, Immunohistochemistry (IHC), RNA-seq, qRT-PCR, In situ hybridization, Flow cytometry; PMID 33155080
- SOCS1 (suppressor of cytokine signaling 1): ChIP-seq, ELISA, EMSA, Immunofluorescence, Luciferase reporter assay, Microarray, qRT-PCR, Western blot (site 5'CAGUUUAGGUAAUAAACUUUAUU3', 5'CAGUUUAGGUAAUAAAAGUAUUU3'); ChIP-seq, ELISA, EMSA, Immunofluorescence, Luciferase reporter assay, Microarray, qRT-PCR, Western blot; PMID 26436920, 31949659
- ABL2 (ABL proto-oncogene 2, non-receptor tyrosine kinase): Luciferase reporter assay; PMID 32999756
- RAC1 (Rac family small GTPase 1): Western blot, Luciferase reporter assay; PMID 25530132
- HIF1A (hypoxia inducible factor 1 subunit alpha): Luciferase reporter assay, Western blot (site UUUGUGGUUGGAUCUAACACUAA, UUUGUGGUUGGAUCUAUGUGAAA); PMID 28069592
- CALD1 (caldesmon 1): Luciferase reporter assay, Western blotting, qRT-PCR (site UCAUGUUGUUUCUGCACUUUAUA); PMID 35127818
- SHC4 (SHC adaptor protein 4): Western blotting, qRT-PCR, in vitro cullelar assays (site UCUUGAGCCUUAUUGACUUUAUU); PMID 35194440
- USP9X (ubiquitin specific peptidase 9 X-linked): Luciferase reporter assay, Western blotting, qRT-PCR, Immunofluorescence, Flow cytometry (site AUAUACAAAAAUAAAACUUUAUA); PMID 38632655
- PTEN (phosphatase and tensin homolog): Luciferase reporter assay, qRT-PCR, Western blot (site TACTTTA, ATGAAATA); Western blotting, Microarray, qRT-PCR, in vitro cullelar assays (site AUUUCUUUUUACUUUAUU); PMID 27796281, 34693046

Weak evidence from HITS-CLIP, PMID 19536157 (4):
ADI1, RYBP, SDAD1, ZNF619

Weak evidence from HITS-CLIP, PMID 21572407 (3):
MCAM, CERCAM, SLCO1B3

Weak evidence from HITS-CLIP, PMID 23824327 (8):
APOL6, CDIN1, FFAR4, HYCC2, RIMS4, SLC6A4, SMOC1, TMEM43

Weak evidence from HITS-CLIP, PMID 24906430 (1):
PRKCB

Weak evidence from HITS-CLIP, PMID 27418678 (1):
- ACTC1 (actin alpha cardiac muscle 1)

Weak evidence from Microarray, qRT-PCR, PMID 28296904 (1):
IGF2BP3

Weak evidence from PAR-CLIP, PMID 20371350 (35):
- ATP13A3 (ATPase 13A3)
- BAAT (bile acid-CoA:amino acid N-acyltransferase)
- BBS10 (Bardet-Biedl syndrome 10)
- BCOR (BCL6 corepressor)
- CREBRF (CREB3 regulatory factor)
- CRK (CRK proto-oncogene, adaptor protein)
- DDX21 (DExD-box helicase 21)
- DEGS1 (delta 4-desaturase, sphingolipid 1)
- DLC1 (DLC1 Rho GTPase activating protein)
- DSPP (dentin sialophosphoprotein)
- HAUS8 (HAUS augmin like complex subunit 8)
- KIF3A (kinesin family member 3A)
- LCLAT1 (lysocardiolipin acyltransferase 1)
- LEPROT (leptin receptor overlapping transcript)
- LRPAP1 (LDL receptor related protein associated protein 1)
- MAP2K1 (mitogen-activated protein kinase kinase 1)
- MATCAP2 (microtubule associated tyrosine carboxypeptidase 2)
- MRPL36 (mitochondrial ribosomal protein L36)
- MSH6 (mutS homolog 6)
- PPWD1 (peptidylprolyl isomerase domain and WD repeat containing 1)
- PRECSIT (p53 regulated carcinoma associated Stat3 activating long intergenic non-protein coding transcript)
- RASEF (RAS and EF-hand domain containing)
- RRAS2 (RAS related 2)
- SIVA1 (SIVA1 apoptosis inducing factor)
- SLC30A7 (solute carrier family 30 member 7)
- SLC67A2 (solute carrier family 67 member 2)
- SON (SON DNA and RNA binding protein)
- TMEM98 (transmembrane protein 98)
- TNFRSF10A (TNF receptor superfamily member 10a)
- TNIP2 (TNFAIP3 interacting protein 2)
- TWF1 (twinfilin actin binding protein 1)
- YY1 (YY1 transcription factor)
- ZBTB43 (zinc finger and BTB domain containing 43)
- ZNF281 (zinc finger protein 281)
- ZNF324B (zinc finger protein 324B)

Weak evidence from PAR-CLIP, PMID 21572407 (58):
AIMP1 ATP5MC3 ATXN1 CC2D2A CEP43 CHAC1 DDX5 DHODH DNAJC28 EFCAB14 EGLN3 ENPP5 FJX1 FOXJ2 FOXO3 GDF11 GLO1 GTF2B KLF6 LUZP2 MAT2A MED17 MKLN1 PDZRN4 PIP4K2C
PLS1 PRELID1 PTPDC1 PVR RAB10 RAB34 RAP2C RCAN2 RGMB RGPD4 RHOC RLIM ROBO1 RPF2 RRN3 SAMD12 SCD SIGLEC9 SLC25A46 SNRPD3 SNX5 SRSF7 SZRD1 TRAPPC2 TRIM66
TSPAN3 TTC8 UBE2H UBXN2A USP48 ZNF264 ZNF275 ZNF805

Weak evidence from PAR-CLIP, PMID 22012620 (19):
- ANKRD28 (ankyrin repeat domain 28)
- CAPRIN2 (caprin family member 2)
- CCSAP (centriole, cilia and spindle associated protein)
- CSE1L (chromosome segregation 1 like)
- EFNA5 (ephrin A5)
- ELOVL6 (ELOVL fatty acid elongase 6)
- ETNK1 (ethanolamine kinase 1)
- GDE1 (glycerophosphodiester phosphodiesterase 1)
- MTPAP (mitochondrial poly(A) polymerase)
- MYORG (myogenesis regulating glycosidase)
- REST (RE1 silencing transcription factor)
- RNASEH1 (ribonuclease H1)
- RPS6KA5 (ribosomal protein S6 kinase A5)
- SNX24 (sorting nexin 24)
- SOD2 (superoxide dismutase 2)
- SPIC (Spi-C transcription factor)
- SPTLC2 (serine palmitoyltransferase long chain base subunit 2)
- U2SURP (U2 snRNP associated SURP domain containing)
- ZNF93 (zinc finger protein 93)

Weak evidence from PAR-CLIP, PMID 22100165 (13):
BAG2, EIF2A, FEM1C, LLPH, NRIP3, PEX2, POFUT3, PROX2, SEM1, SLC38A1, STOX2, TRIM59, TSR1

Weak evidence from PAR-CLIP, PMID 22291592 (2):
SEMA7A, ZBTB20

Weak evidence from PAR-CLIP, PMID 23446348 (21):
- ACER3 (alkaline ceramidase 3)
- SMUG1 (single-strand-selective monofunctional uracil-DNA glycosylase 1)
- CD55 (CD55 molecule (Cromer blood group))
- FIGN (fidgetin, microtubule severing factor)
- SLC24A2 (solute carrier family 24 member 2)
- PFKP (phosphofructokinase, platelet)
- HOXA10 (homeobox A10)
- LZIC (leucine zipper and CTNNBIP1 domain containing)
- ELK4 (ETS transcription factor ELK4)
- PRKD3 (protein kinase D3)
- PCBP2 (poly(rC) binding protein 2)
- PPIG (peptidylprolyl isomerase G)
- CEP97 (centrosomal protein 97)
- ZNF701 (zinc finger protein 701)
- NAGK (N-acetylglucosamine kinase)
- MAPK1 (mitogen-activated protein kinase 1)
- CALM1 (calmodulin 1)
- ZNF711 (ZFX family zinc finger ZNF711)
- RBM8A (RNA binding motif protein 8A)
- NARS1 (asparaginyl-tRNA synthetase 1)
- BRIX1 (biogenesis of ribosomes BRX1)

Weak evidence from PAR-CLIP, PMID 23592263 (32):
ATXN7L3B, ZFHX3, SCARB2, ALG9, AKAP11, PCBP1, CAPN15, GXYLT1, FAM107B, SLC38A2, DUSP2, ATL3, PTP4A1, CCND1, SLC22A23, LAPTM4A, ZFYVE21, SLITRK4, ZFYVE26, B2M, KIF2C, TAF13, CEP120, BZW1, ANKRD33B,
ERH, TRIP10, HSPA8, PDE4D, TFAM, ZNFX1, PEBP1

Weak evidence from PAR-CLIP, PMID 24398324 (6):
CAPZA1 PTPN4 GARIN1A FRAT2 CDC50B SPPL2A

Weak evidence from PAR-CLIP, PMID 26701625 (1):
UHMK1

Weak evidence from PAR-CLIP, PMID 27292025 (5):
- CD47 (CD47 molecule)
- CDKL2 (cyclin dependent kinase like 2)
- RETSAT (retinol saturase)
- TNS1 (tensin 1)
- TPRA1 (transmembrane protein adipocyte associated 1)
